Text mining of the figure suggests these Homo sapiens genes: JAK2, GRB2, RASA2, SPRY2, MTOR, DUSP6, RPS6

Caption: Schematic representation of IL-3 receptor signaling in K11bL cells, illustrating the differences in rpS6 phosphorylation observed in MYBWT/WT versus MYBKD/KD cells and how this appears to relate to changes in the signaling pathways utilized and the MYB-regulated signaling modulator SPRY2. The thickness of the arrows and the representation of the rpS6 phosphorylation sites gives a relative indication of the extent of pathway involvement and how this differs between the MYBWT/WT and MYBKD/KD cells.
Paper: Transcriptional regulation of SPROUTY 2 by MYB influences myeloid cell proliferation and stem cell properties by enhancing responsiveness to IL-3. Mary Clarke, et al. Leukemia. 2017 Apr;31(4):957-966. PMC5302168, F8
Pathway figure: Transcriptional regulation of SPROUTY 2 by MYB influences myeloid cell proliferation and stem cell properties by enhancing responsiveness to IL-3
